Relations of Homo sapiens GATC in Comparative Toxicogenomics Database, through Pathway Commons

GATC is affected by 4,4'-sulfonyldiphenol [PMID 31601247]; FR900359 [PMID 37730182]; Lactic Acid [PMID 30851411]; all-trans-retinoic acid [PMID 15498508, 23724009]; doxorubicin [PMID 29803840]; ivermectin [PMID 32959892]; paracetamol [PMID 22230336]; sodium arsenite [PMID 28589171]; tamibarotene [PMID 15498508]; valproic acid [PMID 25979313].